MIBiG BGC0001798: tetrapetalone A, tetrapetalone B, tetrapetalone C, tetrapetalone D

Organism: Streptomyces sp. (NCBI taxon 1931)
Biosynthetic class: PKS, Type I (ketide length 5; cyclases TptD)
Locus: MG603754.1, positions 1-75307
Annotation: completeness unknown, quality high, entry retired (Missing literature reference).

Compounds
- tetrapetalone A: C26H33NO7, 471.2257 Da; SMILES CCC/12C=C([C@@H]3[C@@H]([C@@H](C4=CC(=O)C=C(C34NC(=O)/C(=C1/O)/C)O2)O[C@H]5CC[C@H]([C@H](O5)C)O)C)C; bioactivity: antibacterial; structure evidence: NMR [doi:10.1021/acs.jnatprod.3c00813]; database ids npatlas:NPA016790
- tetrapetalone B: C28H35NO9, 529.2312 Da; SMILES CC(OC(C)=O)[C@@]12C=C(C)[C@@H]3[C@@H](C)[C@H](O[C@H]4CC[C@@H](O)[C@@H](C)O4)C4=CC(=O)C=C(N1C(=O)C(C)=C2O)[C@]34O; bioactivity: antibacterial; structure evidence: NMR [doi:10.1021/acs.jnatprod.3c00813]; database ids npatlas:NPA03672
- tetrapetalone C: C26H33NO8, 487.2206 Da; SMILES CC[C@@]12C=C(C)[C@@H]3[C@@H](C)[C@H](O[C@H]4CC[C@@H](O)[C@@H](C)O4)C4=CC(=O)C=C(N1C(=O)[C@](C)(O)C2=O)[C@]34O; bioactivity: antibacterial; structure evidence: NMR [doi:10.1021/acs.jnatprod.3c00813]; database ids npatlas:NPA0499
- tetrapetalone D: C28H35NO10, 545.2261 Da; SMILES CC(OC(C)=O)C12C=C(C)[C@@H]3[C@@H](C)[C@H](O[C@H]4CC[C@@H](O)[C@@H](C)O4)C4=CC(=O)C=C(N1C(=O)[C@](C)(O)C2=O)[C@]34O; bioactivity: antibacterial; structure evidence: NMR [doi:10.1021/acs.jnatprod.3c00813]; database ids npatlas:NPA015050

References: doi:10.1021/acs.jnatprod.3c00813